One subsystem of Imam2011_RhodobacterSphaeroides_MetabolicNetwork (BioModels MODEL1106220000), a genome-scale metabolic model of Cereibacter sphaeroides: 7 reactions and 16 genes.

- (S)-Malate + NAD <-> Oxaloacetate + NADH + H in the cytosol. malate dehydrogenase, encoded by RSP_0968.
- Citrate <-> Acetate + Oxaloacetate in the cytosol. citrate lyase, encoded by RSP_1771 or RSP_0970.
- Citrate + CoA + H <-> Acetyl-CoA + H2O + Oxaloacetate in the cytosol. citrate synthase, encoded by RSP_1994.
- Ubiquinone + Succinate <-> Ubiquinol + Fumarate in the cytosol. succinate dehydrogenase, encoded by (RSP_3147 and RSP_3148 and RSP_3149 and RSP_3150) or (RSP_0974 and RSP_0975 and RSP_0976 and RSP_0979).
- (S)-Malate <-> Fumarate + H2O in the cytosol. fumarate hydratase, encoded by RSP_2138.
- Citrate <-> Isocitrate in the cytosol. aconitate hydratase, encoded by RSP_1806.
- Isocitrate + NADP <-> 2-Oxoglutarate + CO2 + NADPH in the cytosol. isocitrate dehydrogenase, encoded by RSP_1559 or RSP_0446.

Genes: RSP_1559, RSP_0446, RSP_0968, RSP_1771, RSP_0970, RSP_3147, RSP_3148, RSP_3149, RSP_3150, RSP_0974, RSP_0975, RSP_0976, RSP_0979, RSP_1994, RSP_1806, RSP_2138

Subsystem: Citrate cycle (TCA cycle)